Candidate Homo sapiens genes, from OCR of the figure and alias matching: PDE6A, PDE4C, GNAT3, PDE3A, PRKCQ, PDE4B, GNAL, PDE4A, GNAT2, ATF2, PDE1A, GNAS, CREB1, AQP2, AVP, CREB3, PDE3B, PRKCZ, GNAT1, GNAZ, CREM, PDE10A, ADCY5, PDE7A, PDE1C, PDE2A, PDE9A, PDE1B, PDE6B, PDE8B, GNAI3, PRKACA, PRKACB, PRKCH, ADCY6, PDE6C, ATF1, PDE8A, GNAI2, CREB3L3, CREB3L1, GNAI1, PDE7B, PRKCD, GNAO1, PRKCI, CREB5, PDE11A, PRKACG, CREB3L4, PRKCG, PRKCB, PRKD3, PRKAR1B, PRKCA, PRKAR1A, PDE4D, PRKCE, PRKAR2A, PRKAR2B, CREB3L2

Caption: Sequence of intracellular events leading from the binding of AVP to its V2 receptor (top) to the insertion of AQP2 water channels into the apical membrane (bottom). The potential pre-cAMP formation sites that can be disrupted are (a) activation of inhibitory G protein (Gi) by the increased activity of PKC brought about by diacylglycerol (DAG) formed as a result of stimulation of the PI signalling pathway by agents such as PGE2 and ATP, and (b) decreased activity of adenylyl cyclase (AC) isoforms 5 and 6 expressed in the medullary collecting duct. The potential post-cAMP formation sites which can be disrupted are (a) rapid hydrolysis of cAMP by phosphodiesterases (PDE; isoforms III and IV) by calcium-calmodulins activated through the PI signalling pathway by agents such as PGE2 and ATP and (b) decreased activity of PKA, resulting in decreased protein phosphorylation and membrane insertion of AQP2
Paper: P2Y2 receptors and water transport in the kidney. Bellamkonda K. Kishore, et al. Purinergic Signal. 2009 Dec;5(4):491-499. PMC2776139, F3
Pathway figure: Sequence of intracellular events leading from the binding of AVP to its V2 receptor (top) to the insertion of AQP2 water channels into the apical membrane (bottom)
